AMP biosynthesis via de novo pathway in Campylobacter jejuni subsp. jejuni serotype O:6 (strain 81116 / NCTC 11828)

Class: Purine metabolism

Sub-pathway: AMP from IMP
Step 1 of 2: Adenylosuccinate synthetase, gene purA (C8J_1403), UniProt A8FNG4, EC 6.3.4.4
  IMP + L-aspartate + GTP = N(6)-(1,2-dicarboxyethyl)-AMP + GDP + phosphate + 2 H(+) [RHEA:15753]
  Cofactors: Mg(2+)
  Location: Cytoplasm
  Evidence for the pathway: by sequence model
